Events in order:
1. Molecular initiating event: Activation, EGFR [molecular level]
2. Key event: Increase, goblet cell number [cellular level]
3. Key event: Increase, Mucin production [cellular level]
4. Adverse outcome: Decrease, Lung function [individual level]

Causal links:
- Activation, EGFR -> Increase, goblet cell number (adjacent, evidence high, quantitative understanding high)
- Activation, EGFR -> Increase, Mucin production (adjacent, evidence high, quantitative understanding high)
- Increase, goblet cell number -> Increase, Mucin production (adjacent, evidence high, quantitative understanding moderate)
- Increase, Mucin production -> Decrease, Lung function (adjacent, evidence moderate, quantitative understanding moderate)

Prototypical stressors: Reactive oxygen species

Taxa (evidence): human (high), mouse (moderate), rat (moderate)
Life stages: Adult (high), Juvenile (low)
Sex: Unspecific

Name: EGFR Activation Leading to Decreased Lung Function
Adverse outcome pathway 148, AOP-Wiki. Short name: Decreased lung function
OECD status: Under Development

Abstract:
Increase in mucin production and consequent mucus hypersecretion in the airways are key attributes of many lung diseases, including asthma, cystic fibrosis and chronic bronchitis, all of which are characterized by decreased lung function (Yoshida and Tuder, 2007). Mucus hypersecretion is characterized by an increase in the number of goblet cells, mucin synthesis and mucus secretion which can result in airway obstruction and lung function decline (Kim and Criner, 2015, Yoshida and Tuder, 2007). Epidermal growth factor receptor (EGFR)-mediated signaling has been identified as the key pathway that leads to airway mucin production (Burgel and Nadel, 2008). This AOP for decreased lung function originates in EGFR activation in the airway epithelium. It describes the subsequent key events on the cellular and organ level that need to take place to culminate in the adverse outcome. The causal relationships in this AOP, including EGFR activation leading to increased number of mucin-producing goblet cells and to increased mucin production, are substantiated by multiple lines of evidence in studies performed using different model systems and approaches. Understanding how the inhaled toxicant-induced EGFR activation leads to pulmonary function impairment will be relevant to risk assessment of airborne pollutant exposure and how they contribute to the development and progression of the disease. Additionally, understanding the molecular underpinnings of these processes can aid in informing regulatory decision-making to assess the impact of inhalation toxicants on public health outcomes.

Background:
This AOP delineates a sequence of key events initiating with stressor-induced activation of EGFR and resulting in decreased lung function through increased production of mucins. Excessive mucin production and consequent mucus hypersecretion are characteristic features of chronic diseases such as chronic obstructive pulmonary disease (COPD), cystic fibrosis, chronic bronchitis, and asthma, which pose a significant public health burden. Of note, exposure to cigarette smoke, occupational respiratory hazards, and air pollutants are clearly linked to the development of COPD, which is predicted to become the third leading cause of death worldwide by 2030 (Viegi et al., 2007, WHO, 2008). Mucus hypersecretion during the disease course can result in airway obstruction, decreased peak expiratory flow, respiratory muscle weakness, leading to decreased lung function (Kim and Criner, 2015, Yoshida and Tuder, 2007). Lung function decrease can have serious consequences and is associated with increased mortality (Panizza et al., 2006). This AOP is aimed to compile and organize the vast knowledge around molecular and cellular events and their relationships leading to lung function decrease with an overarching goal to facilitate the prediction and assessment of decreased pulmonary function. In vitro assays spanning from cell culture to organ system assays, with an aid of in silico methodology, all performed in human context, could be applied to measure each KE for inhaled toxicant assessments and adverse outcome predictions, and would contribute to eventual replacement of in-vivo tests in animals. This concept of hazard assessment and AO prediction aligns with integrated approach to testing and assessment (IATA) framework as a mechanistic support for regulatory decision-making (Clippinger et al., 2018).

Development strategy:
Chronic respiratory diseases such as COPD, cystic fibrosis, and asthma, characterized by increased mucin production and eventual lung function decrease, pose a substantial public health burden. EGFR-mediated signaling has been identified as the key pathway that leads to airway mucin production (Burgel and Nadel, 2004). Ligand binding in response to various toxicants and pathogens activates the EGFR tyrosine kinase on the surface of airway epithelial cells. Therefore, we determine the molecular initiating event (MIE) of this AOP the activation of EGFR which leads to adverse outcome (AO) of decreased lung function through key events (KE) increased mucin production and increased mucin-producing goblet cell numbers. In addition to increased mucin production, exposure-related decrease in lung function is also associated to ciliary function, the airway surface liquid height and mucociliary clearance efficiency, all of which are outlined and described in AOP411, AOP424, and AOP425.

Evidence for chemical initiation (Activation, EGFR):
EGFR activation in lung epithelial cells can be triggered by exposure to H2O2 (Goldkorn et al., 1998; Takeyama et al., 2000), naphthalene (Van Winkle et al., 1997), cigarette smoke (Takeyama et al., 2001; de Boer et al., 2006; Marinaş et al., 2011; Yu et al., 2011; Yu et al., 2015), acrolein (Deshmukh et al., 2008), and TCDD (Lee et al., 2011). Mechanistically, this process is dependent on ROS-mediated activation of metalloproteinases or ADAMs which cleave membrane-bound EGFR ligand precursors, making them locally available to bind to and transactivate EGFR in an autocrine manner (Deshmukh et al., 2009; Kim et al., 2004; Val et al., 2012; Yoshisue and Hasegawa, 2004). Furthermore, ligand binding to EGFR itself was shown to lead to H2O2 production, thereby facilitating receptor activation and downstream signaling (DeYulia et al., 2005; DeYulia and Cárcamo, 2005; Truong and Carroll, 2012).

Regulatory relevance (Decrease, Lung function):
Established regulatory guideline studies for inhalation toxicity focus on evident clinical signs of systemic toxicity, including death, or organ-specific toxicity following acute and (sub)chronic exposure respectively. In toxicological and safety pharmacological studies with airborne test items targeting the airways or the lungs as a whole, lung function is a relevant endpoint for the characterization of potential adverse events (OECD, 2018a; Hoymann, 2012). Hence, the AO “decreased lung function” is relevant for regulatory decision-making in the context of (sub)chronic exposure (OECD, 2018b; OECD, 2018c).
Regulatory relevance of the AO “decreased lung function” is evident when looking at the increased risk of diseases in humans following inhalation exposure, and because of its links to other comorbidities and mortality.
To aid diagnosis and monitoring of fibrosis, current recommendations include both the recording of potential environmental and occupational exposures as well as an assessment of lung function (Baumgartner et al., 2000). The latter typically confirms decreased lung function as demonstrated by a loss of lung volume. As the disease progresses, dyspnea and lung function worsen, and the prognosis is directly linked to the decline in FVC (Meltzer and Noble, 2008).
Chronic exposure to cigarette smoke and other combustion-derived particles results in the development of COPD. COPD is diagnosed on the basis of spirometry results as laid out in the ATS/ERS Task Force documents on the standardization of lung function tests and their interpretation (Pellegrino et al., 2005; Culver et al., 2017, Graham et al., 2019). Rapid rates of decline in the lung function parameter FEV1 are linked to higher risk of exacerbations, increased hospitalization and early death (Wise et al., 2006; Celli, 2010). Reduced FEV1 also poses a risk for serious cardiovascular events and mortality associated with cardiovascular disease (Sin et al., 2005; Lee et al., 2015).

Domain of applicability:
Life Stage Applicability
EGFR activation leading to increased mucin production and decreased lung function is predominantly studied in adults; however, it has been shown to also occur in pediatric asthma and bronchitis (Parker et al., 2015, Rogers, 2003). Nevertheless, the environmental exposures that induce EGFR activation and ultimately lead to lung function decline may apply more to adults who are more likely to be exposed to these stimulants over time (cigarette smoke, particulate matter).
Taxonomic Applicability
The evidence presented here is derived from both human patient, cell culture and animal model biological systems. In vitro and in vivo studies in these systems have been performed to clarify the mechanisms of EGFR activation leading to mucus hyperproduction by studying the increase in goblet cells and upregulation in mucin transcript and protein expression. There are several clinical studies on mucus hypersecretion and how it affects lung function in humans with chronic bronchitis, asthma and other chronic lung diseases. The use of laboratory animals in human disease phenotype modelling enhances the understanding of disease mechanisms but also has limitations, e.g. due to anatomic differences between human and animal airways, differences in disease severity, difficulty of lung function measurements (Nikula and Green, 2000, Fricker et al., 2014). In summary, assembled data suggest that the KEs of this AOP are preserved across rodents and humans and there is good evidence supporting the occurrence of KERs in these species.
Sex Applicability
At times, clinical evidence linked to occupational exposures is derived from a majority of male subjects, which could be related to a male predominance in certain professions (Eng et al., 2011; Kennedy et al., 2007). Similarly, in most Western countries, cigarette smoking is still more prevalent in men than in women, although this gap has been closing steadily over the past decades (Syamlal et al., 2014; Hitchman and Fong, 2011). Nevertheless, the available in vivo and clinical evidence suggest that there is no remarkable gender difference.

Essentiality of the key events:
MIE: EGFR activation
EGFR signaling is considered critical for mucin production (Vallath et al., 2014). Large amount of studies indicate that activation of EGFR through stressors and receptor ligands increase goblet cell numbers and mucin production while inhibition of EGFR decreases mucin production or goblet cell numbers (Barbier et al., 2012, Casalino-Matsuda et al., 2006, Choi et al., 2021, Deshmukh et al., 2008, Hao et al., 2014, Huang et al., 2017, Jia et al., 2021, Kato et al., 2022, Lee et al., 2000, Lee et al., 2011, Memon et al., 2020, Parker et al., 2015, Perrais et al., 2002, Shim et al., 2001, Song et al., 2016, Takeyama et al., 1999, Takeyama et al., 2001, Takeyama et al., 2008, Takezawa et al., 2016, Tyner et al., 2006b, Val et al., 2012, Wang et al., 2019, Yu et al., 2012a, Yu et al., 2012b). As for downstream AO, several studies indicate positive correlation between EGFR pathway activation and lung function decrease (Singanayagam et al., 2022, Feng et al., 2019, Lin et al., 2021). Taken together, and considering the strong causal link of EGFR activation on adjacent KEs, we propose high essentiality for the MIE “Activation, EGFR” in the AOP148.
KE: Increase, mucin production
Increased airway mucin production is a necessary condition for mucus hypersecretion. The stressor exposure maintenance and goblet cell number increase are important for sustained mucin production increase, otherwise the mucus hypersecretion resolves following re-establishment of airway homeostasis by anti-inflammatory mechanisms (Rose and Voynow, 2006). Mucus hypersecretion is a key feature of many lung diseases, including chronic obstructive pulmonary disease (COPD), asthma, cystic fibrosis and chronic bronchitis, all of which are characterized by decreased lung function. Evidences from literature indicate that sustained increased mucin production with consequent mucus hypersecretion correlate with lung function decrease (Caramori et al., 2009, Innes et al., 2006, Vestbo and Rasmussen, 1989, Vestbo et al., 1996, Ramos et al., 2014). Overall, increased mucin production is necessary but not always sufficient for leading to downstream events. Given the requirement of the KE for AO to occur we suggest high essentiality for the KE “Increase, mucin production” in the AOP148.
KE: Increase, goblet cell number
Goblet cells are specialized cells for mucin expression. Following stressor exposure, goblet cell numbers can increase which provides capacity to increase mucin production. Increased goblet cell numbers which can result from goblet cell hyperplasia and/or metaplasia sustain airway mucin overproduction contributing to airway obstruction and consequent lung function decline (Rose and Voynow 2006). Several studies show positive correlation between increase in goblet cell number and decrease in lung fuction (Innes et al., 2006, Raju et al., 2016, Ma et al., 2005, Celly et al., 2006). Considering above-mentioned, we propose high essentiality for the KE “Increase, goblet cell number” in the AOP148.

Weight of evidence:
Biological Plausibility
KER: EGFR activation leads to Increase, mucin production
Large number of studies using EGFR-activating ligands and EGFR inhibitors consistently show causal link leading from EGFR activation to increased production of mucin proteins (Barbier et al., 2012, Casalino-Matsuda et al., 2006, Choi et al., 2021, Deshmukh et al., 2008, Hao et al., 2014, Huang et al., 2017, Jia et al., 2021, Kato et al., 2022, Lee et al., 2000, Lee et al., 2011, Liu et al., 2013, Memon et al., 2020, Parker et al., 2015, Perrais et al., 2002, Shim et al., 2001, Song et al., 2016, Takeyama et al., 1999, Takeyama et al., 2001, Takeyama et al., 2008, Takezawa et al., 2016, Val et al., 2012, Wang et al., 2019, Yu et al., 2012a, Yu et al., 2012b). EGFR activation as a leading pathway for increased mucin production has broad acceptance in the scientific community and has been discussed also in review articles (Burgel and Nadel, 2004, Lai and Rogers, 2010). Therefore, we propose high biological plausibility for this KER.
KER: EGFR activation leads to Increase, goblet cell number
EGFR ligands and variety of stressors such as oxidative stress, cigarette smoke, allergens, viruses and bacterial endotoxins increase goblet cell number in an EGFR-dependent manner (Casalino-Matsuda et al., 2006, Gu et al., 2008, Hirota et al., 2012, Jia et al., 2021, Parker et al., 2015, Shatos et al., 2008, Song et al., 2016, Takeyama et al., 1999, Takeyama et al., 2001, Takezawa et al., 2016, Tyner et al., 2006a). Given the strong empirical evidence for involvement of EGFR in regulating the number of goblet cells and high reproducibility demonstrated in both in vitro and in vivo studies, we suggest high biological plausibility for this KER.
KER: Increase, goblet cell number leads to Increase, mucin production
Goblet cells are specialized cells for mucin production. The increase in the number of goblet cells is needed to accommodate the increased need for mucin production indicating that this KER is an inferred relationship, i.e. the occurrence of the downstream KE is inferred from the fact of occurrence of the upstream KE. Many studies demonstrate the correlation between increase in goblet cell numbers and mucin production (Zuhdi Alimam et al., 2000, Takezawa et al., 2016, Hao et al., 2012, Innes et al., 2006, Liang et al., 2017, Lee et al., 2000, Casalino-Matsuda et al., 2006, Tyner et al., 2006b), in fact the accepted measure of goblet cell number increase is the enhanced staining for mucus in the tissues. Thus, we judge the KER as highly plausible.
KER: Increase, mucin production leads to Decrease, lung function
Increased mucus production and hypersecretion is a physiological response to harmful exposures. This response is typically of short duration and does not pose a major problem to normal lung function. However, in the presence of sustained mucus production and secretion, maintained and promoted through increased number of mucin producing goblet cells, airways can become obstructed and result in lung function decline. In addition, impaired mucociliary clearance contributes to airway obstruction (Whitsett, 2018) and it is currently unclear whether chronic mucus hypersecretion alone is sufficient to elicit a decrease in lung function. Clinical studies and model animal research showed that MUC5AC production was inversely correlated with parameters of lung function (FEV1 (% predicted), FEV1/FVC ratio, inspiratory capacity) (Caramori et al., 2009, Innes et al., 2006, Raju et al., 2016), and epidemiological evidence indicates a link between mucus hypersecretion and decreased lung function (Allinson et al., 2016, Pistelli et al., 2003, Vestbo et al., 1996). As a cause-effect relationship cannot be conclusively proven, we suggest moderate biological plausibility for this KER.

Known modulating factors:
Modulating Factor (MF) | Influence or Outcome | KER(s) involved
Mucociliary clearance (MCC) | Impaired MCC contributes to decreased lung function (AOPs 411, 424, 425) | Increase, mucin production leads to Decrease, lung function

Quantitative considerations:
There is good quantitative understanding of how EGFR signaling influences mucus production and goblet cell number increase. In the majority of these studies, the summary evidence indicates dose-response relationships, time-response relationships, and causality for EGFR activation leading adjacent downstream KEs, lending strong support for these KERs. However, data for increased mucin production and mucus hypersecretion leading to lung function decline at the organism level are mainly derived from surrogate measures, and while those may not adequately reflect quantitative mucus production, they are accepted in the clinical community as an indicator of lung diseases, such as COPD, chronic bronchitis and asthma.

Potential applications:
The future application of this AOP lies in its potential for predicting decreased lung function in humans exposed to potentially harmful inhaled substances. This becomes especially pertinent as impaired lung function carries a significant risk of morbidity and mortality. Owing to the long latency period between exposure and detectable decreases in lung function for most environmental pollutants, together with the fact that lung function tests alone may not be sufficiently sensitive to account for early lung damage that remains asymptomatic, means for early identification of potentially hazardous exposures are critical for the development of appropriate public health interventions. The AOP could provide a framework for mapping out suitable in vitro models and tests for evaluation of distinct KEs in different exposure contexts thus contributing to eventual replacement of in-vivo tests in animals. The predictive power of AOP aligns well with IATA framework to integrate diverse sources of information as a mechanistic support on chemical hazard characterization.

References:
ALLINSON, J. P., HARDY, R., DONALDSON, G. C., SHAHEEN, S. O., KUH, D. & WEDZICHA, J. A. 2016. The Presence of Chronic Mucus Hypersecretion across Adult Life in Relation to Chronic Obstructive Pulmonary Disease Development. Am J Respir Crit Care Med, 193, 662-72.
BARBIER, D., GARCIA-VERDUGO, I., POTHLICHET, J., KHAZEN, R., DESCAMPS, D., ROUSSEAU, K., THORNTON, D., SI-TAHAR, M., TOUQUI, L., CHIGNARD, M. & SALLENAVE, J. M. 2012. Influenza A induces the major secreted airway mucin MUC5AC in a protease-EGFR-extracellular regulated kinase-Sp1-dependent pathway. Am J Respir Cell Mol Biol, 47, 149-57.
BURGEL, P. & NADEL, J. 2004. Roles of epidermal growth factor receptor activation in epithelial cell repair and mucin production in airway epithelium. Thorax, 59, 992-996.
BURGEL, P.-R. & NADEL, J. A. 2008. Epidermal growth factor receptor-mediated innate immune responses and their roles in airway diseases. European Respiratory Journal, 32, 1068-1081.
CARAMORI, G., CASOLARI, P., DI GREGORIO, C., SAETTA, M., BARALDO, S., BOSCHETTO, P., ITO, K., FABBRI, L. M., BARNES, P. J., ADCOCK, I. M., CAVALLESCO, G., CHUNG, K. F. & PAPI, A. 2009. MUC5AC expression is increased in bronchial submucosal glands of stable COPD patients. Histopathology, 55, 321-31.
CASALINO-MATSUDA, S. M., MONZÓN, M. E. & FORTEZA, R. M. 2006. Epidermal growth factor receptor activation by epidermal growth factor mediates oxidant-induced goblet cell metaplasia in human airway epithelium. Am J Respir Cell Mol Biol, 34, 581-91.
CELLY, C. S., HOUSE, A., SEHRING, S. J., ZHANG, X. Y., JONES, H., HEY, J. A., EGAN, R. W. & CHAPMAN, R. W. 2006. Temporal profile of forced expiratory lung function in allergen-challenged Brown-Norway rats. Eur J Pharmacol, 540, 147-54.
CHOI, W., YANG, A. X., SIEVE, A., KUO, S. H., MUDALAGIRIYAPPA, S., VIESON, M., MADDOX, C. W., NANJAPPA, S. G. & LAU, G. W. 2021. Pulmonary Mycosis Drives Forkhead Box Protein A2 Degradation and Mucus Hypersecretion through Activation of the Spleen Tyrosine Kinase-Epidermal Growth Factor Receptor-AKT/Extracellular Signal-Regulated Kinase 1/2 Signaling. Am J Pathol, 191, 108-130.
CLIPPINGER, A. J., ALLEN, D., BEHRSING, H., BÉRUBÉ, K. A., BOLGER, M. B., CASEY, W., DELORME, M., GAÇA, M., GEHEN, S. C., GLOVER, K., HAYDEN, P., HINDERLITER, P., HOTCHKISS, J. A., ISKANDAR, A., KEYSER, B., LUETTICH, K., MA-HOCK, L., MAIONE, A. G., MAKENA, P., MELBOURNE, J., MILCHAK, L., NG, S. P., PAINI, A., PAGE, K., PATLEWICZ, G., PRIETO, P., RAABE, H., REINKE, E. N., ROPER, C., ROSE, J., SHARMA, M., SPOO, W., THORNE, P. S., WILSON, D. M. & JARABEK, A. M. 2018. Pathway-based predictive approaches for non-animal assessment of acute inhalation toxicity. Toxicol In Vitro, 52, 131-145.
DESHMUKH, H. S., SHAVER, C., CASE, L. M., DIETSCH, M., WESSELKAMPER, S. C., HARDIE, W. D., KORFHAGEN, T. R., CORRADI, M., NADEL, J. A., BORCHERS, M. T. & LEIKAUF, G. D. 2008. Acrolein-activated matrix metalloproteinase 9 contributes to persistent mucin production. Am J Respir Cell Mol Biol, 38, 446-54.
FENG, F., DU, J., MENG, Y., GUO, F. & FENG, C. 2019. Louqin Zhisou Decoction Inhibits Mucus Hypersecretion for Acute Exacerbation of Chronic Obstructive Pulmonary Disease Rats by Suppressing EGFR-PI3K-AKT Signaling Pathway and Restoring Th17/Treg Balance. Evid Based Complement Alternat Med, 2019, 6471815.
FRICKER, M., DEANE, A. & HANSBRO, P. M. 2014. Animal models of chronic obstructive pulmonary disease. Expert Opin Drug Discov, 9, 629-45.
GU, J., CHEN, L., SHATOS, M. A., RIOS, J. D., GULATI, A., HODGES, R. R. & DARTT, D. A. 2008. Presence of EGF growth factor ligands and their effects on cultured rat conjunctival goblet cell proliferation. Exp Eye Res, 86, 322-34.
HAO, Y., KUANG, Z., JING, J., MIAO, J., MEI, L. Y., LEE, R. J., KIM, S., CHOE, S., KRAUSE, D. C. & LAU, G. W. 2014. Mycoplasma pneumoniae modulates STAT3-STAT6/EGFR-FOXA2 signaling to induce overexpression of airway mucins. Infect Immun, 82, 5246-55.
HAO, Y., KUANG, Z., WALLING, B. E., BHATIA, S., SIVAGURU, M., CHEN, Y., GASKINS, H. R. & LAU, G. W. 2012. Pseudomonas aeruginosa pyocyanin causes airway goblet cell hyperplasia and metaplasia and mucus hypersecretion by inactivating the transcriptional factor FoxA2. Cell Microbiol, 14, 401-15.
HIROTA, N., RISSE, P. A., NOVALI, M., MCGOVERN, T., AL-ALWAN, L., MCCUAIG, S., PROUD, D., HAYDEN, P., HAMID, Q. & MARTIN, J. G. 2012. Histamine may induce airway remodeling through release of epidermal growth factor receptor ligands from bronchial epithelial cells. Faseb j, 26, 1704-16.
HUANG, L., PU, J., HE, F., LIAO, B., HAO, B., HONG, W., YE, X., CHEN, J., ZHAO, J., LIU, S., XU, J., LI, B. & RAN, P. 2017. Positive feedback of the amphiregulin-EGFR-ERK pathway mediates PM2.5 from wood smoke-induced MUC5AC expression in epithelial cells. Sci Rep, 7, 11084.
INNES, A. L., WOODRUFF, P. G., FERRANDO, R. E., DONNELLY, S., DOLGANOV, G. M., LAZARUS, S. C. & FAHY, J. V. 2006. Epithelial mucin stores are increased in the large airways of smokers with airflow obstruction. Chest, 130, 1102-8.
JIA, Z., BAO, K., WEI, P., YU, X., ZHANG, Y., WANG, X., WANG, X., YAO, L., LI, L., WU, P., YUAN, W., WANG, S., ZHENG, J., HUA, Y. & HONG, M. 2021. EGFR activation-induced decreases in claudin1 promote MUC5AC expression and exacerbate asthma in mice. Mucosal Immunol, 14, 125-134.
KATO, T., ASAKURA, T., EDWARDS, C. E., DANG, H., MIKAMI, Y., OKUDA, K., CHEN, G., SUN, L., GILMORE, R. C., HAWKINS, P., DE LA CRUZ, G., COOLEY, M. R., BAILEY, A. B., HEWITT, S. M., CHERTOW, D. S., BORCZUK, A. C., SALVATORE, S., MARTINEZ, F. J., THORNE, L. B., ASKIN, F. B., EHRE, C., RANDELL, S. H., O'NEAL, W. K., BARIC, R. S. & BOUCHER, R. C. 2022. Prevalence and Mechanisms of Mucus Accumulation in COVID-19 Lung Disease. Am J Respir Crit Care Med.
KIM, V. & CRINER, G. J. 2015. The chronic bronchitis phenotype in chronic obstructive pulmonary disease: features and implications. Current Opinions in Pulmonary Medicine, 21, 133-141.
LAI, H. Y. & ROGERS, D. F. 2010. Mucus hypersecretion in asthma: intracellular signalling pathways as targets for pharmacotherapy. Curr Opin Allergy Clin Immunol, 10, 67-76.
LEE, H. M., TAKEYAMA, K., DABBAGH, K., LAUSIER, J. A., UEKI, I. F. & NADEL, J. A. 2000. Agarose plug instillation causes goblet cell metaplasia by activating EGF receptors in rat airways. Am J Physiol Lung Cell Mol Physiol, 278, L185-92.
LEE, Y. C., OSLUND, K. L., THAI, P., VELICHKO, S., FUJISAWA, T., DUONG, T., DENISON, M. S. & WU, R. 2011. 2,3,7,8-Tetrachlorodibenzo-p-dioxin-induced MUC5AC expression: aryl hydrocarbon receptor-independent/EGFR/ERK/p38-dependent SP1-based transcription. Am J Respir Cell Mol Biol, 45, 270-6.
LIANG, Y., LIU, K. W. K., YEUNG, S. C., LI, X., IP, M. S. M. & MAK, J. C. W. 2017. (-)-Epigallocatechin-3-gallate Reduces Cigarette Smoke-Induced Airway Neutrophilic Inflammation and Mucin Hypersecretion in Rats. Front Pharmacol, 8, 618.
LIN, X. G., LI, W., XIANG, S. Y., WU, S. B., ZHANG, X. F., JIANG, C. W., LIU, Z. B. & CHEN, Y. N. 2021. [Electroacupuncture improves lung function by suppressing mucin-5AC mediated EGFR-p38MAPK signaling and inflammation reaction in chronic obstructive pulmonary disease rats]. Zhen Ci Yan Jiu, 46, 180-6.
LIU, Z., TIAN, F., FENG, X., HE, Y., JIANG, P., LI, J., GUO, F., ZHAO, X., CHANG, H. & WANG, S. 2013. LPS increases MUC5AC by TACE/TGF-α/EGFR pathway in human intrahepatic biliary epithelial cell. Biomed Res Int, 2013, 165715.
MA, R., WANG, Y., CHENG, G., ZHANG, H. Z., WAN, H. Y. & HUANG, S. G. 2005. MUC5AC expression up-regulation goblet cell hyperplasia in the airway of patients with chronic obstructive pulmonary disease. Chin Med Sci J, 20, 181-4.
MEMON, T. A., NGUYEN, N. D., BURRELL, K. L., SCOTT, A. F., ALMESTICA-ROBERTS, M., RAPP, E., DEERING-RICE, C. E. & REILLY, C. A. 2020. Wood Smoke Particles Stimulate MUC5AC Overproduction by Human Bronchial Epithelial Cells Through TRPA1 and EGFR Signaling. Toxicol Sci, 174, 278-290.
NIKULA, K. J. & GREEN, F. H. 2000. Animal models of chronic bronchitis and their relevance to studies of particle-induced disease. Inhal Toxicol, 12 Suppl 4, 123-53.
PANIZZA, J. A., JAMES, A. L., RYAN, G., DE KLERK, N. & FINUCANE, K. E. 2006. Mortality and airflow obstruction in asthma: a 17-year follow-up study. Intern Med J, 36, 773-80.
PARKER, J. C., DOUGLAS, I., BELL, J., COMER, D., BAILIE, K., SKIBINSKI, G., HEANEY, L. G. & SHIELDS, M. D. 2015. Epidermal Growth Factor Removal or Tyrphostin AG1478 Treatment Reduces Goblet Cells & Mucus Secretion of Epithelial Cells from Asthmatic Children Using the Air-Liquid Interface Model. PLoS One, 10, e0129546.
PERRAIS, M., PIGNY, P., COPIN, M. C., AUBERT, J. P. & VAN SEUNINGEN, I. 2002. Induction of MUC2 and MUC5AC mucins by factors of the epidermal growth factor (EGF) family is mediated by EGF receptor/Ras/Raf/extracellular signal-regulated kinase cascade and Sp1. J Biol Chem, 277, 32258-67.
PISTELLI, R., LANGE, P. & MILLER, D. L. 2003. Determinants of prognosis of COPD in the elderly: mucus hypersecretion, infections, cardiovascular comorbidity. Eur Respir J Suppl, 40, 10s-14s.
RAJU, S. V., KIM, H., BYZEK, S. A., TANG, L. P., TROMBLEY, J. E., JACKSON, P., RASMUSSEN, L., WELLS, J. M., LIBBY, E. F., DOHM, E., WINTER, L., SAMUEL, S. L., ZINN, K. R., BLALOCK, J. E., SCHOEB, T. R., DRANSFIELD, M. T. & ROWE, S. M. 2016. A ferret model of COPD-related chronic bronchitis. JCI Insight, 1, e87536.
RAMOS, F. L., KRAHNKE, J. S. & KIM, V. 2014. Clinical issues of mucus accumulation in COPD. Int J Chron Obstruct Pulmon Dis, 9, 139-50.
ROGERS, D. F. 2003. Pulmonary mucus: Pediatric perspective. Pediatr Pulmonol, 36, 178-88.
ROSE, M. C. & VOYNOW, J. A. 2006. Respiratory tract mucin genes and mucin glycoproteins in health and disease. Physiol Rev, 86, 245-78.
SHATOS, M. A., GU, J., HODGES, R. R., LASHKARI, K. & DARTT, D. A. 2008. ERK/p44p42 mitogen-activated protein kinase mediates EGF-stimulated proliferation of conjunctival goblet cells in culture. Invest Ophthalmol Vis Sci, 49, 3351-9.
SHIM, J. J., DABBAGH, K., UEKI, I. F., DAO-PICK, T., BURGEL, P. R., TAKEYAMA, K., TAM, D. C. & NADEL, J. A. 2001. IL-13 induces mucin production by stimulating epidermal growth factor receptors and by activating neutrophils. Am J Physiol Lung Cell Mol Physiol, 280, L134-40.
SINGANAYAGAM, A., FOOTITT, J., MARCZYNSKI, M., RADICIONI, G., CROSS, M. T., FINNEY, L. J., TRUJILLO-TORRALBO, M. B., CALDERAZZO, M., ZHU, J., ANISCENKO, J., CLARKE, T. B., MOLYNEAUX, P. L., BARTLETT, N. W., MOFFATT, M. F., COOKSON, W. O., WEDZICHA, J., EVANS, C. M., BOUCHER, R. C., KESIMER, M., LIELEG, O., MALLIA, P. & JOHNSTON, S. L. 2022. Airway mucins promote immunopathology in virus-exacerbated chronic obstructive pulmonary disease. J Clin Invest, 132.
SONG, L., TANG, H., LIU, D., SONG, J., WU, Y., QU, S. & LI, Y. 2016. The Chronic and Short-Term Effects of Gefinitib on Airway Remodeling and Inflammation in a Mouse Model of Asthma. Cell Physiol Biochem, 38, 194-206.
TAKEYAMA, K., DABBAGH, K., LEE, H. M., AGUSTÍ, C., LAUSIER, J. A., UEKI, I. F., GRATTAN, K. M. & NADEL, J. A. 1999. Epidermal growth factor system regulates mucin production in airways. Proc Natl Acad Sci U S A, 96, 3081-6.
TAKEYAMA, K., JUNG, B., SHIM, J. J., BURGEL, P. R., DAO-PICK, T., UEKI, I. F., PROTIN, U., KROSCHEL, P. & NADEL, J. A. 2001. Activation of epidermal growth factor receptors is responsible for mucin synthesis induced by cigarette smoke. Am J Physiol Lung Cell Mol Physiol, 280, L165-72.
TAKEYAMA, K., TAMAOKI, J., KONDO, M., ISONO, K. & NAGAI, A. 2008. Role of epidermal growth factor receptor in maintaining airway goblet cell hyperplasia in rats sensitized to allergen. Clin Exp Allergy, 38, 857-65.
TAKEZAWA, K., OGAWA, T., SHIMIZU, S. & SHIMIZU, T. 2016. Epidermal growth factor receptor inhibitor AG1478 inhibits mucus hypersecretion in airway epithelium. Am J Rhinol Allergy, 30, 1-6.
TYNER, J. W., KIM, E. Y., IDE, K., PELLETIER, M. R., ROSWIT, W. T., MORTON, J. D., BATTAILE, J. T., PATEL, A. C., PATTERSON, G. A., CASTRO, M. & SPOOR, M. S. 2006a. Blocking airway mucous cell metaplasia by inhibiting EGFR antiapoptosis and IL-13 transdifferentiation signals. Journal of Clinical Investigation, 116, 309-321.
TYNER, J. W., KIM, E. Y., IDE, K., PELLETIER, M. R., ROSWIT, W. T., MORTON, J. D., BATTAILE, J. T., PATEL, A. C., PATTERSON, G. A., CASTRO, M., SPOOR, M. S., YOU, Y., BRODY, S. L. & HOLTZMAN, M. J. 2006b. Blocking airway mucous cell metaplasia by inhibiting EGFR antiapoptosis and IL-13 transdifferentiation signals. J Clin Invest, 116, 309-21.
VAL, S., BELADE, E., GEORGE, I., BOCZKOWSKI, J. & BAEZA-SQUIBAN, A. 2012. Fine PM induce airway MUC5AC expression through the autocrine effect of amphiregulin. Arch Toxicol, 86, 1851-9.
VALLATH, S., HYNDS, R. E., SUCCONY, L., JANES, S. M. & GIANGRECO, A. 2014. Targeting EGFR signalling in chronic lung disease: therapeutic challenges and opportunities. Eur Respir J, 44, 513-22.
VESTBO, J., PRESCOTT, E. & LANGE, P. 1996. Association of chronic mucus hypersecretion with FEV1 decline and chronic obstructive pulmonary disease morbidity. Copenhagen City Heart Study Group. Am J Respir Crit Care Med, 153, 1530-5.
VESTBO, J. & RASMUSSEN, F. V. 1989. Respiratory symptoms and FEV1 as predictors of hospitalization and medication in the following 12 years due to respiratory disease. Eur Respir J, 2, 710-5.
VIEGI, G., PISTELLI, F., SHERRILL, D. L., MAIO, S., BALDACCI, S. & CARROZZI, L. 2007. Definition, epidemiology and natural history of COPD. European Respiratory Journal, 30, 993-1013.
WANG, J., ZHU, M., WANG, L., CHEN, C. & SONG, Y. 2019. Amphiregulin potentiates airway inflammation and mucus hypersecretion induced by urban particulate matter via the EGFR-PI3Kα-AKT/ERK pathway. Cell Signal, 53, 122-131.
WHITSETT, J. A. 2018. Airway Epithelial Differentiation and Mucociliary Clearance. Ann Am Thorac Soc, 15, S143-s148.
WHO 2008. World health statistics World Health Organization.
YOSHIDA, T. & TUDER, R. M. 2007. Pathobiology of cigarette smoke-induced chronic obstructive pulmonary disease. Physiological Reviews 87, 1047-1082.
YU, H., LI, Q., KOLOSOV, V. P., PERELMAN, J. M. & ZHOU, X. 2012a. Regulation of cigarette smoke-mediated mucin expression by hypoxia-inducible factor-1α via epidermal growth factor receptor-mediated signaling pathways. J Appl Toxicol, 32, 282-92.
YU, H., ZHOU, X., WEN, S. & XIAO, Q. 2012b. Flagellin/TLR5 responses induce mucus hypersecretion by activating EGFR via an epithelial cell signaling cascades. Exp Cell Res, 318, 723-31.
ZUHDI ALIMAM, M., PIAZZA, F. M., SELBY, D. M., LETWIN, N., HUANG, L. & ROSE, M. C. 2000. Muc-5/5ac mucin messenger RNA and protein expression is a marker of goblet cell metaplasia in murine airways. Am J Respir Cell Mol Biol, 22, 253-60.